SynGO synapse annotation of Sh3gl2
GO-CAM causal activity model. Organism: Mus musculus.
Rationale: Fig.1: "Endophilin A1 localizes in dendritic shafts and spines in mature neurons" - "Confocal microscopy and structured illumination microscopy analyses indicated that the endophilin A1 clusters distributed to both dendritic shafts and spines (Figure 1B and and1C)1C) and some clusters were in close proximity to or partially colocalized with the postsynaptic density (PSD) structure labeled with antibodies to PSD95 (Figure 1C, Supplementary information, Figure S1A and S1C, and Movie S1). Consistently, subcellular fractionation assays revealed that a significant amount of endophilin A1 was distributed in the PSD fraction (Figure 1D). Moreover, in agreement with previous reports11, immunogold labeling of ultrathin sections with antibodies to endophilin A1 detected its signals in the postsynaptic spines of mouse hippocampus (Figure 1E). Live imaging of hippocampal neurons also revealed distribution of a endophilin A1-GFP fusion protein (EENA1-LentiGFP) in both axon boutons and dendritic protrusions, with fluorescent signals in both tips of filopodia and mushroom-shaped spines (Figure 1F). These data prompted us to investigate whether endophilin A1 also functions in the postsynaptic compartment.". Experimental description: - "The cDNA fragments for mouse endophilin (EEN) A1, A2, A3 and B1 were amplified from a mouse brain ..." - "Primary neuronal cultures from rat hippocampi ..." - "Moreover, in agreement with previous reports11, immunogold labeling of ultrathin sections with antibodies to endophilin A1 detected its signals in the postsynaptic spines of mouse hippocampus (Figure 1E)."
Gene products: Sh3gl2

Annotated activities:
1. activity of Sh3gl2 [cell fractionation, cell-based assay, confocal microscopy, electron microscopy, immunodetection assay, qualitative western immunoblotting: PMID 25771685]
   occurs in: postsynapse (part of glutamatergic synapse (part of hippocampal formation)) [PMID 25771685]